Relations of Homo sapiens UQCRC2 in Recon X, through Pathway Commons
These relations were computed from reaction records, so a cited paper may support only one of the underlying steps.

UQCRC2 catalyses a step that follows the step catalysed by ALDH1B1 [PMID 10453733, 11047755]; ALDH2 [PMID 10453733, 11047755]; ALDH3A2 [PMID 10453733, 11047755]; ALDH7A1 [PMID 10453733, 11047755]; ALDH9A1 [PMID 10453733, 11047755]; CYB5D1 [PMID 18831974]; SUOX [PMID 14729666]; VNN1 [PMID 10453733, 11047755]; VNN2 [PMID 10453733, 11047755]; VNN3P [PMID 10453733, 11047755].
UQCRC2 catalyses a step that precedes the step catalysed by ALDH1B1 [PMID 10453733, 11047755]; ALDH2 [PMID 10453733, 11047755]; ALDH3A2 [PMID 10453733, 11047755]; ALDH7A1 [PMID 10453733, 11047755]; ALDH9A1 [PMID 10453733, 11047755]; CYB5D1 [PMID 18831974]; SUOX [PMID 14729666]; VNN1 [PMID 10453733, 11047755]; VNN2 [PMID 10453733, 11047755]; VNN3P [PMID 10453733, 11047755].
UQCRC2 controls consumption of ferrocytochrome c; phenylacetaldehyde [PMID 17379813, 18621017]; phenylacetate [PMID 17379813, 18621017].
UQCRC2 controls production of ferricytochrome c; phenylacetaldehyde [PMID 17379813, 18621017]; phenylacetate [PMID 17379813, 18621017].
UQCRC2 is in a complex with CYC1 [PMID 10066163, 14681455, 16937356, 28844695]; UQCR10 [PMID 10066163, 14681455, 16937356, 28844695]; UQCR11 [PMID 10066163, 14681455, 16937356, 28844695]; UQCRB [PMID 10066163, 14681455, 16937356, 28844695]; UQCRC1 [PMID 10066163, 14681455, 16937356, 28844695]; UQCRFS1; UQCRH [PMID 10066163, 14681455, 16937356, 28844695]; UQCRQ [PMID 10066163, 14681455, 16937356, 28844695].